Organism: Mycoplasma genitalium G37
Source: MgenCyc 16.0

Reactions in order:
1. L-Threonine [c] => acetaldehyde [c] + glycine [c] (EC 4.1.2.5)
   enzyme: Threonine aldolase, encoded by serine hydroxymethyltransferase (MG_394); cofactors: Pyridoxal 5'-phosphate; located in c

Genes (1): serine hydroxymethyltransferase

Pathway name: Threonine and Lysine Metabolism

Identifier: THR_LYS_METABOLISM
Pathway class: Pathway
